MNXR187622: 12-hydroxyjasmonoyl-L-amino acid 12-hydroxylase

Reaction: 2 Reduced flavin (MNXM728242) + 2 O2 (MNXM735438) + (+)-7-epi-12-hydroxyjasmonoyl-L-phenylalanine (MNXM818390) = 2 Flavin (MNXM729101) + (+)-7-epi-12-hydroxy-12-oxojasmonoyl-L-phenylalanine (MNXM818392) + 3 H2O (WATER)
Not balanced or not checked.
Compounds:
- Reduced flavin (MNXM728242; seedM:cpd21035), C12H11N4O2*, charge 0, SMILES [*]N1C2=CC(C)=C(C)C=C2NC2C(=O)NC(=O)N=C21
- O2 (MNXM735438; chebi:15379), O2, charge 0, SMILES O=O
- (+)-7-epi-12-hydroxyjasmonoyl-L-phenylalanine (MNXM818390; metacycM:CPD-19818), C21H26NO5, charge -1, SMILES O=C(C[C@H]1CCC(=O)[C@H]1C/C=C\CCO)N[C@@H](CC1=CC=CC=C1)C(=O)[O-]
- Flavin (MNXM729101; seedM:cpd11630), C12H9N4O2*, charge 0, SMILES [*]N1C2=CC(C)=C(C)C=C2N=C2C(=O)NC(=O)N=C21
- (+)-7-epi-12-hydroxy-12-oxojasmonoyl-L-phenylalanine (MNXM818392; metacycM:CPD-19820), C21H23NO6, charge -2, SMILES O=C([O-])C/C=C\C[C@@H]1C(=O)CC[C@@H]1CC(=O)N[C@@H](CC1=CC=CC=C1)C(=O)[O-]
- H2O (WATER; mnx:WATER), H2O, charge 0, SMILES [H]O[H]
EC numbers: 1.14.14.49 (12-hydroxyjasmonoyl-L-amino acid 12-hydroxylase)

The same reaction in each source database:
- ModelSEED rxn47765: 2 O2 + 2 Reduced flavin + (+)-7-epi-12-hydroxyjasmonoyl-L-phenylalanine = 3 H2O + 3 H+ + 2 Flavin + (+)-7-epi-12-hydroxy-12-oxojasmonoyl-L-phenylalanine
